# apolipoprotein N-acyltransferase
KEGG ortholog K03820
Symbol: lnt
EC: 2.3.1.269

Functional classification:
* KEGG Orthology (KO) > Not Included in Pathway or Brite > Unclassified: metabolism > Enzymes with EC numbers
* Enzymes > 2. Transferases > 2.3  Acyltransferases > 2.3.1  Transferring groups other than aminoacyl groups > 2.3.1.269  apolipoprotein N-acyltransferase

Genes in model organisms:
* Escherichia coli K-12 MG1655: lnt
* Mycobacterium tuberculosis H37Rv: ppm1
* Pseudomonas aeruginosa PAO1: lnt
* Synechocystis sp. PCC 6803: int

Cross-references:
* COG: COG0815
* CAZy: GT2

References:
* Hillmann F et al. Kinetics and phospholipid specificity of apolipoprotein N-acyltransferase. J Biol Chem 286:27936-46 (2011) doi:10.1074/jbc.M111.243519
